A biochemical reaction

[Equation]
GDP-mannose + beta-D-Mannosyldiacetylchitobiosyldiphosphodolichol <=> GDP + alpha-D-Mannosyl-beta-D-mannosyl-diacetylchitobiosyldiphosphodolichol

[Compounds]
* GDP (C00035, C10H15N5O11P2)
* GDP-mannose (C00096, C16H25N5O16P2)
* beta-D-Mannosyldiacetylchitobiosyldiphosphodolichol (C05860, C42H74N2O22P2(C5H8)n)
* alpha-D-Mannosyl-beta-D-mannosyl-diacetylchitobiosyldiphosphodolichol (C05861, C48H84N2O27P2(C5H8)n)

[Substrate-product pairs]
* GDP / GDP-mannose (RC00005)
* beta-D-Mannosyldiacetylchitobiosyldiphosphodolichol / alpha-D-Mannosyl-beta-D-mannosyl-diacetylchitobiosyldiphosphodolichol (RC00049)

The reaction described above: GDPmannose:glycolipid 1,3-alpha-D-mannosyltransferase
KEGG reaction R05002

[Enzymes]
* GDP-Man:Man1GlcNAc2-PP-dolichol alpha-1,3-mannosyltransferase (EC 2.4.1.132)

[Comment]
* Same as: R05973

[Cross-references]
* RHEA: 29518
